acetate conversion to acetyl-CoA

Organism: Homo sapiens
Source: HumanCyc (Pathway Commons 12) PWY0-1313

hs05484-monomer catalyzes the activation of acetate with coenzyme A for use in lipid synthesis and energy generation (PMID 12065293). The gene encoding this protein has been cloned and expressed in human cells, and the enzyme was found to be a monomer. The recombinant enzyme produced acetyl-CoA from acetate in a reaction that required ATP (PMID 10843999).

Steps:

Step 1: acetate + ATP + coenzyme A → acetyl-CoA + AMP + diphosphate
Inputs: acetate + ATP + coenzyme A
Outputs: diphosphate + acetyl-CoA + AMP
Location: cytosol
Catalysed by: Acyl-CoA synthetase short-chain family member 3, mitochondrial (ACSS3) [cytoplasm] | Acetyl-coenzyme A synthetase 2-like, mitochondrial (ACSS1) [mitochondrion] | ACS (ACSS2); inhibited by acetoacetate; inhibited by propanoate | ACS (ACSS2) (EC 6.2.1.1)
References, PMID: 10843999

Members (3): ACSS1, ACSS2, ACSS3